S100A9 (S100 calcium binding protein A9)
Signalling relations curated in SPIKE. Organism: Homo sapiens.

- Upstream: ATM regulates (effect not stated) S100A9 by phosphorylation. Shelly
- Interacts with: S100A8 (Y2H) [PMID 9867828]; CDC42 (Y2H) [PMID 20936779]; CFTR (Y2H) [PMID 17145710]; ILK (IP) [PMID 17353931]; EGFR (Y2H) [PMID 17145710]; ASB3 (IP) [PMID 17353931]; PAK5 (IP) [PMID 17353931]; ARRB1 (IP) [PMID 17620599]; ARRB2 (IP) [PMID 17620599]; USF2 (IP) [PMID 17353931]; NUAK1 (IP) [PMID 17353931]; TAGLN (IP) [PMID 17353931]